C1b-C2a:P1a-*:C5a-C2c; C5a-C2c:*-*:C1b+C6a+O5a-C2a+C6a+O2b; O5a-O2b:*-P1b:C5a-C2c; P1a-P1b:C1b+*+*-*+C6a+O2b:O1c+O3b-O1c+O1c
KEGG reaction class RC02775 (atom-type changes at the reaction centre, the different atoms and the matched atoms)

[Substrate-product pairs]
- 1-Carboxyvinyl carboxyphosphonate / 3-(Hydrohydroxyphosphoryl)pyruvate

[Reactions]
- 1-Carboxyvinyl carboxyphosphonate <=> 3-(Hydrohydroxyphosphoryl)pyruvate + CO2 (R05165)
